MNXR183230: reaction in the MetaNetX namespace

Reaction: (GalNAc)2(GlcA)1(LIdoA)1(S)3 = H2O
Not balanced or not checked.
Compounds:
- (GalNAc)2(GlcA)1(LIdoA)1(S)3 (MNXM174036; seedM:cpd21733)
- H2O (WATER; mnx:WATER), H2O, charge 0, SMILES [H]O[H]

The same reaction in each source database:
- ModelSEED rxn39874: H2O = (GalNAc)2(GlcA)1(LIdoA)1(S)3
